A compound

[Properties]
- Formula: C13H18N4O6
- Exact mass: 326.1226
- Mol weight: 326.31

[Reactions]
- 2 this compound <=> Riboflavin + 5-Amino-6-(1-D-ribitylamino)uracil (R00066, EC 2.5.1.9)
- 5-Amino-6-(1-D-ribitylamino)uracil + L-3,4-Dihydroxybutan-2-one 4-phosphate <=> this compound + 2 H2O + Orthophosphate (R04457, EC 2.5.1.78)
- this compound <=> 7-Hydroxy-6-methyl-8-ribityllumazine (R04458)

[Pathways]
- Riboflavin metabolism (map00740)
- Metabolic pathways (map01100)
- Biosynthesis of secondary metabolites (map01110)
- Biosynthesis of cofactors (map01240)

[Modules]
- Riboflavin biosynthesis, plants and bacteria, GTP => riboflavin/FMN/FAD (M00125)
- Riboflavin biosynthesis, fungi, GTP => riboflavin/FMN/FAD (M00911)

The compound described above: 6,7-Dimethyl-8-(D-ribityl)lumazine
KEGG compound C04332

[Cross-references]
- CAS: 5118-16-1
- PubChem: 6983
- ChEBI: 17601
- KNApSAcK: C00019640
- PDB-CCD: DLZ[PDBj]
- J-GLOBAL: J643.571H
